A drug

## Efficacy
  Active immunization (pertussis)

Name of this drug: Adsorbed purified pertussis vaccine (JP18)
KEGG drug D05445

## Classification
  Anatomical Therapeutic Chemical (ATC) classification > J ANTIINFECTIVES FOR SYSTEMIC USE > J07 VACCINES > J07A BACTERIAL VACCINES > J07AJ Pertussis vaccines > J07AJ02 Pertussis, purified antigen
  Drugs listed in the Japanese Pharmacopoeia > Chemicals

## Comment
  ATC code: J07AJ02

## Cross-references
  PubChem: 17398301
